BCR (BCR activator of RhoGEF and GTPase)
Homo sapiens, PhosphoSitePlus regulatory sites

Protein type: EC 2.7.11.1; GAP; GAP, Rac/Rho; GEF, Rac/Rho; KINASE; Kinase, protein; Oncoprotein; Protein kinase, Ser/Thr (non-receptor); Protein kinase, atypical
UniProt: P11274

Modified sites with a known effect (4):
- Y177 phosphorylation: ADAEKPFyVNVEFHH | function: molecular association, regulation; phosphorylation | process: carcinogenesis, induced; cell growth, induced; cell motility, altered; apoptosis, inhibited; cell growth, altered | protein binding: GPR89A (induced); GRB2 (induced); Hck (disrupted); ECSIT (induced); PLCG1 (induced); SHP-2 (induced); USP15 (induced); SOS1 (induced); GAB1 (induced); GAB2 (induced) | note: regulates phosphorylation of downstream proteins; Grb2 binding site regulates tyrosine phosphorylation of Gab2. | PMID 12124177; 35574218; 8112292; 8955135; 9178913; 9407116; 9747873
- Y328 phosphorylation: FEDCGGGyTPDCSSN | function: enzymatic activity, induced | PMID 9467953
- S354 phosphorylation: SGQSSRVsPSPTTYR | function: molecular association, regulation | process: apoptosis, induced | protein binding: Abl iso2 (induced) | PMID 11809685
- Y360 phosphorylation: VSPSPTTyRMFRDKS | function: phosphorylation; enzymatic activity, induced | PMID 8622703; 9467953
